Automatic matches of the figure's words to Homo sapiens gene names (unchecked): PTEN, PPARA, VHL

Caption: Schematic illustration of the mechanism by which DHA may interfere with the molecular signalling by activating glycolytic phenotype. The PI3K-Akt-mTORC1 pathway promotes the glycolytic phenotype, principally activating the transcription factor HIF-1α. HIF-1α is activated also by hypoxia, as well as by mutations of its regulator VHL. The accumulation of HIF-1α in the cytosol determines its heterodimerization with the subunit HIF-1β, forming the active HIF-1 complex. HIF-1 upregulates a wide network of genes by binding to hypoxia response elements (HRE). DHA interferes at various sites of this pathway, and then it is able to attenuate bioenergetic function and Warburg metabolism. DHA treatment increases the LKB1 protein expression and AMP cytosolic levels, necessary events to activate the AMPK pathway. Active AMPK inhibits mTORC1 signalling, via phosphorylation of TSC protein. Moreover, DHA alters cancer cell metabolism by interfering with the processes implicated in the stabilization of HIF-1α. Indeed, the reduction of cytosolic ATP levels induced by DHA prevents the proper functioning of HSP90, molecular chaperon necessary for folding of HIF-1α. Moreover, DHA destabilizes HIF-1α promoting its proteolytic degradation via PPARα activation.
Paper: Effect of Dietary ω-3 Polyunsaturated Fatty Acid DHA on Glycolytic Enzymes and Warburg Phenotypes in Cancer. Laura Manzi, et al. Biomed Res Int. 2015;2015:137097. PMC4538308, F1
Pathway figure: The mechanism by which DHA may interfere with the molecular signalling by activating glycolytic phenotype
